Organism: Pseudomonas aeruginosa PAO1
Source: PAMDB

Proteins:
Bifunctional protein glmU (glmU, PA5552); Glucose-6-phosphate isomerase (pgi, PA4732); Phosphoglucosamine mutase (glmM, PA4749)

Metabolites:
dTDP-D-glucose; Thymidine 5'-triphosphate; N-Acetyl-glucosamine 1-phosphate; Coenzyme A; NADH; Water; NADP; NADPH; Uridine triphosphate; Uridine diphosphate-N-acetylglucosamine; Hydrogen Ion; L-Glutamine; Glucosamine-1P; Acetyl-CoA; L-Glutamic acid

Reactions of these enzymes among the pathway's metabolites:
1. Glucosamine-1P + Acetyl-CoA => N-Acetyl-glucosamine 1-phosphate + Coenzyme A + Hydrogen ion; enzyme: Bifunctional protein glmU (glmU)

Pathway: O-antigen building blocks biosynthesis